Regulon: LtbR regulon
Organism: Nocardia farcinica IFM 10152
Source: RegPrecise 3
Regulator type: Transcription factor
Regulation mode: repressor
Size: 3 genes in 2 operons
Method: comparative genomics reconstruction; positions are relative to the first gene's start codon
Biological process: Leucine biosynthesis
Regulator family: IclR
Regulator locus tag: nfa42130
Regulog: LtbR - Nocardiaceae

Regulated operons:
- ltbR. Site: TATACGAGACGCTAGTATC at -24 (score 5.4). Genes: ltbR (nfa42130): Leucine and tryptophan biosynthesis transcriptional regulator LtbR, IclR family.
- leuC-leuD. Site: GATACTAGCGTCTCGTATA at -149 (score 5.4). Genes: leuC (nfa42120): 3-isopropylmalate dehydratase large subunit (EC 4.2.1.33); leuD (nfa42110): 3-isopropylmalate dehydratase small subunit (EC 4.2.1.33).
